RHEA:24836: formate--phosphoribosylaminoimidazolecarboxamide ligase

Enzyme classification: EC 6.3.4.23, formate--phosphoribosylaminoimidazolecarboxamide ligase
Equation: 5-amino-1-(5-phospho-beta-D-ribosyl)imidazole-4-carboxamide + formate + ATP = 5-formamido-1-(5-phospho-D-ribosyl)imidazole-4-carboxamide + ADP + phosphate
Left side:
- 5-amino-1-(5-phospho-beta-D-ribosyl)imidazole-4-carboxamide [5-amino-1-(5-phospho-D-ribosyl)imidazole-4-carboxamide(2−)]: CHEBI:58475; formula C9H13N4O8P, charge -2; SMILES NC(=O)c1ncn([C@@H]2O[C@H](COP(=O)([O-])[O-])[C@@H](O)[C@H]2O)c1N
- formate: CHEBI:15740; formula CHO2, charge -1; SMILES O=C[O-]
- ATP [ATP(4−)]: CHEBI:30616; formula C10H12N5O13P3, charge -4; SMILES Nc1ncnc2c1ncn2[C@@H]1O[C@H](COP(=O)([O-])OP(=O)([O-])OP(=O)([O-])[O-])[C@@H](O)[C@H]1O
Right side:
- 5-formamido-1-(5-phospho-D-ribosyl)imidazole-4-carboxamide [5-formamido-1-(5-phospho-D-ribosyl)imidazole-4-carboxamide(2−)]: CHEBI:58467; formula C10H13N4O9P, charge -2; SMILES NC(=O)c1ncn([C@@H]2O[C@H](COP(=O)([O-])[O-])[C@@H](O)[C@H]2O)c1NC=O
- ADP [ADP(3−)]: CHEBI:456216; formula C10H12N5O10P2, charge -3; SMILES Nc1ncnc2c1ncn2[C@@H]1O[C@H](COP(=O)([O-])OP(=O)([O-])[O-])[C@@H](O)[C@H]1O
- phosphate [hydrogenphosphate]: CHEBI:43474; formula HO4P, charge -2; SMILES O=P([O-])([O-])O
Reaction SMILES (left to right): [H][C@]1(COP(=O)([O-])[O-])O[C@@]([H])(N2C=NC(C(N)=O)=C2N)[C@H](O)[C@@H]1O.[H]C(=O)[O-].NC1=NC=NC2=C1N=CN2[C@@H]1O[C@H](COP(=O)([O-])OP(=O)([O-])OP(=O)([O-])[O-])[C@@H](O)[C@H]1O>>[H]C(=O)NC1=C(C(N)=O)N=CN1[C@@H]1O[C@H](COP(=O)([O-])[O-])[C@@H](O)[C@H]1O.NC1=NC=NC2=C1N=CN2[C@@H]1O[C@H](COP(=O)([O-])OP(=O)([O-])[O-])[C@@H](O)[C@H]1O.O=P([O-])([O-])O
Status: approved, chemically balanced.
Cross-references: KEGG R06975; MetaCyc RXN-10066

Enzymes curated in Swiss-Prot (37 proteins, 36 organisms):
- Archaeoglobus fulgidus (strain ATCC 49558 / DSM 4304 / JCM 9628 / NBRC 100126 / VC-16): purP, 5-formaminoimidazole-4-carboxamide-1-(beta)-D-ribofuranosyl 5'-monophosphate synthetase (O30123; by sequence model)
- Caldivirga maquilingensis (strain ATCC 700844 / DSM 13496 / JCM 10307 / IC-167): purP, 5-formaminoimidazole-4-carboxamide-1-(beta)-D-ribofuranosyl 5'-monophosphate synthetase (A8M9J5; by sequence model)
- Cenarchaeum symbiosum (strain A): purP, 5-formaminoimidazole-4-carboxamide-1-(beta)-D-ribofuranosyl 5'-monophosphate synthetase (A0RU67; by sequence model)
- Ignicoccus hospitalis (strain KIN4/I / DSM 18386 / JCM 14125): purP, 5-formaminoimidazole-4-carboxamide-1-(beta)-D-ribofuranosyl 5'-monophosphate synthetase (A8A9M3; by sequence model)
- Korarchaeum cryptofilum (strain OPF8): purP, 5-formaminoimidazole-4-carboxamide-1-(beta)-D-ribofuranosyl 5'-monophosphate synthetase (B1L3X7; by sequence model)
- Metallosphaera sedula (strain ATCC 51363 / DSM 5348 / JCM 9185 / NBRC 15509 / TH2): purP, 5-formaminoimidazole-4-carboxamide-1-(beta)-D-ribofuranosyl 5'-monophosphate synthetase (A4YCP2; by sequence model)
- Methanobrevibacter smithii (strain ATCC 35061 / DSM 861 / OCM 144 / PS): purP, 5-formaminoimidazole-4-carboxamide-1-(beta)-D-ribofuranosyl 5'-monophosphate synthetase (A5UKI3; by sequence model)
- Methanocaldococcus jannaschii (strain ATCC 43067 / DSM 2661 / JAL-1 / JCM 10045 / NBRC 100440) (Methanococcus jannaschii): purP, 5-formaminoimidazole-4-carboxamide-1-(beta)-D-ribofuranosyl 5'-monophosphate synthetase (Q57600; by sequence model)
- Methanocella arvoryzae (strain DSM 22066 / NBRC 105507 / MRE50): purP, 5-formaminoimidazole-4-carboxamide-1-(beta)-D-ribofuranosyl 5'-monophosphate synthetase (Q0W2C6; by sequence model)
- Methanococcoides burtonii (strain DSM 6242 / NBRC 107633 / OCM 468 / ACE-M): purP, 5-formaminoimidazole-4-carboxamide-1-(beta)-D-ribofuranosyl 5'-monophosphate synthetase (Q12VJ6; by sequence model)
- Methanococcus aeolicus (strain ATCC BAA-1280 / DSM 17508 / OCM 812 / Nankai-3): purP, 5-formaminoimidazole-4-carboxamide-1-(beta)-D-ribofuranosyl 5'-monophosphate synthetase (A6UWN1; by sequence model)
- Methanococcus maripaludis (strain C5 / ATCC BAA-1333): purP, 5-formaminoimidazole-4-carboxamide-1-(beta)-D-ribofuranosyl 5'-monophosphate synthetase (A4FWE6; by sequence model)
- Methanococcus maripaludis (strain C6 / ATCC BAA-1332): purP, 5-formaminoimidazole-4-carboxamide-1-(beta)-D-ribofuranosyl 5'-monophosphate synthetase (A9A9U0; by sequence model)
- Methanococcus maripaludis (strain C7 / ATCC BAA-1331): purP, 5-formaminoimidazole-4-carboxamide-1-(beta)-D-ribofuranosyl 5'-monophosphate synthetase (A6VGV9; by sequence model)
- Methanococcus maripaludis (strain DSM 14266 / JCM 13030 / NBRC 101832 / S2 / LL): purP, 5-formaminoimidazole-4-carboxamide-1-(beta)-D-ribofuranosyl 5'-monophosphate synthetase (Q6LXH8; by sequence model)
- Methanococcus vannielii (strain ATCC 35089 / DSM 1224 / JCM 13029 / OCM 148 / SB): purP, 5-formaminoimidazole-4-carboxamide-1-(beta)-D-ribofuranosyl 5'-monophosphate synthetase (P14027; by sequence model)
- Methanopyrus kandleri (strain AV19 / DSM 6324 / JCM 9639 / NBRC 100938): purP, 5-formaminoimidazole-4-carboxamide-1-(beta)-D-ribofuranosyl 5'-monophosphate synthetase (Q8TXS2; by sequence model)
- Methanosarcina acetivorans (strain ATCC 35395 / DSM 2834 / JCM 12185 / C2A): purP, 5-formaminoimidazole-4-carboxamide-1-(beta)-D-ribofuranosyl 5'-monophosphate synthetase (Q8TU67; by sequence model)
- Methanosarcina barkeri (strain Fusaro / DSM 804): purP, 5-formaminoimidazole-4-carboxamide-1-(beta)-D-ribofuranosyl 5'-monophosphate synthetase (Q46CU6; by sequence model)
- Methanosarcina mazei (strain ATCC BAA-159 / DSM 3647 / Goe1 / Go1 / JCM 11833 / OCM 88) (Methanosarcina frisia): purP2, 5-formaminoimidazole-4-carboxamide-1-(beta)-D-ribofuranosyl 5'-monophosphate synthetase 2 (Q8PT10; by sequence model); purP1, 5-formaminoimidazole-4-carboxamide-1-(beta)-D-ribofuranosyl 5'-monophosphate synthetase 1 (Q8PWT3; by sequence model)
- Methanosphaera stadtmanae (strain ATCC 43021 / DSM 3091 / JCM 11832 / MCB-3): purP, 5-formaminoimidazole-4-carboxamide-1-(beta)-D-ribofuranosyl 5'-monophosphate synthetase (Q2NHH7; by sequence model)
- Methanothermobacter thermautotrophicus (strain ATCC 29096 / DSM 1053 / JCM 10044 / NBRC 100330 / Delta H) (Methanobacterium thermoautotrophicum): purP, 5-formaminoimidazole-4-carboxamide-1-(beta)-D-ribofuranosyl 5'-monophosphate synthetase (O27269; by sequence model)
- Methanothrix thermoacetophila (strain DSM 6194 / JCM 14653 / NBRC 101360 / PT) (Methanosaeta thermophila): purP, 5-formaminoimidazole-4-carboxamide-1-(beta)-D-ribofuranosyl 5'-monophosphate synthetase (A0B5K9; by sequence model)
- Nitrosopumilus maritimus (strain SCM1): purP, 5-formaminoimidazole-4-carboxamide-1-(beta)-D-ribofuranosyl 5'-monophosphate synthetase (A9A1D3; by sequence model)
- Pyrobaculum aerophilum (strain ATCC 51768 / DSM 7523 / JCM 9630 / CIP 104966 / NBRC 100827 / IM2): purP, 5-formaminoimidazole-4-carboxamide-1-(beta)-D-ribofuranosyl 5'-monophosphate synthetase (Q8ZYV1; by sequence model)
- Pyrobaculum arsenaticum (strain DSM 13514 / JCM 11321 / PZ6): purP, 5-formaminoimidazole-4-carboxamide-1-(beta)-D-ribofuranosyl 5'-monophosphate synthetase (A4WN42; by sequence model)
- Pyrobaculum calidifontis (strain DSM 21063 / JCM 11548 / VA1): purP, 5-formaminoimidazole-4-carboxamide-1-(beta)-D-ribofuranosyl 5'-monophosphate synthetase (A3MTB5; by sequence model)
- Pyrobaculum islandicum (strain DSM 4184 / JCM 9189 / GEO3): purP, 5-formaminoimidazole-4-carboxamide-1-(beta)-D-ribofuranosyl 5'-monophosphate synthetase (A1RQP5; by sequence model)
- Pyrobaculum neutrophilum (strain DSM 2338 / JCM 9278 / NBRC 100436 / V24Sta) (Thermoproteus neutrophilus): purP, 5-formaminoimidazole-4-carboxamide-1-(beta)-D-ribofuranosyl 5'-monophosphate synthetase (B1YBN2; by sequence model)
- Pyrococcus abyssi (strain GE5 / Orsay): purP, 5-formaminoimidazole-4-carboxamide-1-(beta)-D-ribofuranosyl 5'-monophosphate synthetase (Q9V0I8; by sequence model)
- Pyrococcus furiosus (strain ATCC 43587 / DSM 3638 / JCM 8422 / Vc1): purP, 5-formaminoimidazole-4-carboxamide-1-(beta)-D-ribofuranosyl 5'-monophosphate synthetase (Q8U0R7; by sequence model)
- Pyrococcus horikoshii (strain ATCC 700860 / DSM 12428 / JCM 9974 / NBRC 100139 / OT-3): purP, 5-formaminoimidazole-4-carboxamide-1-(beta)-D-ribofuranosyl 5'-monophosphate synthetase (O59073; by sequence model)
- Saccharolobus solfataricus (strain ATCC 35092 / DSM 1617 / JCM 11322 / P2) (Sulfolobus solfataricus): purP, 5-formaminoimidazole-4-carboxamide-1-(beta)-D-ribofuranosyl 5'-monophosphate synthetase (Q980P7; by sequence model)
- Sulfolobus acidocaldarius (strain ATCC 33909 / DSM 639 / JCM 8929 / NBRC 15157 / NCIMB 11770): purP, 5-formaminoimidazole-4-carboxamide-1-(beta)-D-ribofuranosyl 5'-monophosphate synthetase (Q4JAU3; by sequence model)
- Sulfurisphaera tokodaii (strain DSM 16993 / JCM 10545 / NBRC 100140 / 7) (Sulfolobus tokodaii): purP, 5-formaminoimidazole-4-carboxamide-1-(beta)-D-ribofuranosyl 5'-monophosphate synthetase (Q975Y9; by sequence model)
- Thermococcus kodakarensis (strain ATCC BAA-918 / JCM 12380 / KOD1) (Pyrococcus kodakaraensis (strain KOD1)): purP, 5-formaminoimidazole-4-carboxamide-1-(beta)-D-ribofuranosyl 5'-monophosphate synthetase (Q5JFL8; by sequence model)

Literature: PMID:15623504
